PRC1.1d complex
Homo sapiens, CORUM

PCGF1 target genes were enriched for gene ontology (GO) terms including cell junction organization and striated muscle-cell differentiation.

Functions: regulation of DNA-templated transcription; PRC1 complex
Cell line: 293T-REx cells
Purification: cosedimentation through density gradient; tandem affinity purification
Reference: PMID 22325352

Subunits (9):
- BCOR (BCL6 corepressor): BCL-6 corepressor
- BCORL1 (BCL6 corepressor like 1): BCL-6 corepressor-like protein 1
- KDM2B (lysine demethylase 2B): Lysine-specific demethylase 2B
- PCGF1 (polycomb group ring finger 1): Polycomb group RING finger protein 1
- RING1 (ring finger protein 1): E3 ubiquitin-protein ligase RING1
- RNF2 (ring finger protein 2): E3 ubiquitin-protein ligase RING2
- SKP1 (S-phase kinase associated protein 1): S-phase kinase-associated protein 1
- USP7 (ubiquitin specific peptidase 7): Ubiquitin carboxyl-terminal hydrolase 7
- YAF2 (YY1 associated factor 2): YY1-associated factor 2
